Ortholog: ATPase PAAT
KEGG ortholog K28896
Symbol: PAAT
EC: 3.6.1.-

Genes in model organisms:
Homo sapiens (human): C10orf88
Drosophila melanogaster (fruit fly): CG11882
